# LGALS3
Organism: Homo sapiens
Protein name: Galectin-3

Ligands in cell-cell communication lists:
1. CSPG4 (Chondroitin sulfate proteoglycan 4): listed by ConnectomeDB2025; inferred from the human pair; PMID 15181153